GMP salvage 2b, from adenosine (Mouse)
GO-CAM causal activity model. Organism: Mus musculus.
Sourced from: R-HSA-73817 and R-HSA-74217

Steps, upstream to downstream:
1. adenosine kinase activity, enabled by Adk [PMID 4348168, PMID 718989]
   part of: GMP salvage [PMID 4348168, PMID 718989]
   provides input for step 4 (Ampd1 AMP deaminase activity) [PMID 27896074, PMID 4348168, PMID 718989]; step 3 (Ampd2 AMP deaminase activity) [PMID 4348168, PMID 718989]; step 2 (Ampd3 AMP deaminase activity) [PMID 24940686, PMID 4348168, PMID 718989]

2. AMP deaminase activity, enabled by Ampd3 [PMID 24940686]
   part of: GMP salvage [PMID 29079593]
   provides input for step 6 (Impdh1 IMP dehydrogenase activity) [PMID 12944494, PMID 24940686]; step 5 (Impdh2 IMP dehydrogenase activity) [PMID 12944494, PMID 24940686]

3. AMP deaminase activity, enabled by Ampd2 [PMID 22212473]
   part of: GMP salvage [PMID 29079593]
   provides input for step 6 (Impdh1 IMP dehydrogenase activity) [PMID 12944494]; step 5 (Impdh2 IMP dehydrogenase activity) [PMID 12944494]

4. AMP deaminase activity, enabled by Ampd1 [PMID 27896074]
   part of: GMP salvage [PMID 29079593]
   provides input for step 6 (Impdh1 IMP dehydrogenase activity) [PMID 12944494, PMID 27896074]; step 5 (Impdh2 IMP dehydrogenase activity) [PMID 12944494, PMID 27896074]

5. IMP dehydrogenase activity, enabled by Impdh2 [PMID 12944494]
   part of: GMP salvage [PMID 988789]
   provides input for step 7 (Gmps GMP synthase (glutamine-hydrolyzing) activity) [PMID 12944494]

6. IMP dehydrogenase activity, enabled by Impdh1 [PMID 12944494]
   part of: GMP salvage [PMID 988789]
   provides input for step 7 (Gmps GMP synthase (glutamine-hydrolyzing) activity) [PMID 12944494]

7. GMP synthase (glutamine-hydrolyzing) activity, enabled by Gmps [PMID 240826]
   part of: GMP salvage [PMID 6180773]
Other statements:
- MGI:5490144

Gene products: Adk, Ampd1, Ampd2, Ampd3, Gmps, Impdh1, Impdh2, MGI:5490144